# Sqle, squalene epoxidase (Rattus norvegicus)

Lipid-related gene in the LIPID MAPS Proteome Database (LMP012572). Gene ID 29230. UniProt P52020.

Alternate names: squalene monooxygenase; SE;
Map Location: 7q33
EC Number: 1.14.13.132
Summary: enzyme that catalyzes sterol biosyntesis; may be the rare-limiting step in sterol biosynthesis pathway [RGD, Feb 2006]
Catalytic Activity: Squalene + NADPH + O(2) = (3S)-2,3-epoxy-2,3- dihydrosqualene + NADP(+) + H(2)O.
Cofactor: Name=FAD; Xref=ChEBI:CHEBI:57692;
Function: Catalyzes the first oxygenation step in sterol biosynthesis and is suggested to be one of the rate-limiting enzymes in this pathway.
Pathway: Terpene metabolism; lanosterol biosynthesis; lanosterol from farnesyl diphosphate: step 2/3.
Similarity: Belongs to the squalene monooxygenase family
Subcellular Location: Microsome membrane; Multi-pass membrane protein. Endoplasmic reticulum membrane; Multi-pass membrane protein.
Subunit: May form a complex with squalene synthase.
KEGG pathways: Metabolic pathways; Steroid biosynthesis
Reactome pathways: Activation of gene expression by SREBF (SREBP); Cholesterol biosynthesis; Metabolism; Metabolism of lipids and lipoproteins; Regulation of cholesterol biosynthesis by SREBP (SREBF)
GO function: flavin adenine dinucleotide binding (IEA); squalene monooxygenase activity (IDA)
GO process: cellular aromatic compound metabolic process (IDA); cholesterol metabolic process (IMP); response to organic substance (IDA)
GO component: endoplasmic reticulum (IEA); integral component of membrane (IEA); intracellular membrane-bounded organelle (IDA)
Domains: Aromatic-ring hydroxylase-like; Squalene_epoxidase